MNXR200971: reaction in the MetaNetX namespace

Reaction: diphosphate (MNXM11) + DNA(n)-Z (MNXM1560835) = dZTP (MNXM1364321) + DNA(n) (MNXM1560833)
Not balanced or not checked.

The same reaction in each source database:
- Rhea 67728: dZTP + DNA(n) = DNA(n)-Z + diphosphate
